EC 4.1.1.56: 3-oxolaurate decarboxylase

Other names: 3-oxododecanoate carboxy-lyase; beta-ketoacyl decarboxylase; beta-ketolaurate decarboxylase
Class: Lyases (EC 4.-.-.-) > Carbon-carbon lyases (EC 4.1.-.-) > Carboxy-lyases (EC 4.1.1.-)
Reaction catalysed:
- 3-oxododecanoate + H(+) = 2-undecanone + CO2
Rhea reactions: 3-oxododecanoate + H(+) = 2-undecanone + CO2 (RHEA:13385)
Comments:
- Also decarboxylates other C14 to C16 oxo acids.
